Pentostatin Drug Metabolism (SMP0130732, PW132400)

Organism: Homo sapiens
Category: Metabolite Pathway / Metabolic

Description:
Pentostatin is a drug that is not metabolized by the human body as determined by current research and biotransformer analysis. Pentostatin passes through the liver and is then excreted from the body mainly through the kidney.

Proteins:
Solute carrier organic anion transporter family member 1B1 (SLCO1B1, Q9Y6L6)

Compounds and other labels in the diagram:
Liver; Pentostatin

References:
PMID 29126136, PMID 10358072, PMID 10601278, PMID 10644574